Organism: Rhodospirillum centenum SW
Source: RegPrecise 3
Regulator type: Transcription factor
Regulation mode: repressor
Size: 2 genes in 1 operons
Method: comparative genomics reconstruction; positions are relative to the first gene's start codon

Regulated operons:
- groS-groL. Site: CTGGCACTCACCGCGGGTGAGTGCTAA at -73 (score 7.3). Genes: groS (RC1_2594): Heat shock protein 60 family co-chaperone GroES; groL (RC1_2595): Heat shock protein 60 family chaperone GroEL.

Regulon: HrcA regulon
Biological process: Heat shock response
Effector: Heat shock
Regulator family: HrcA
Regulator locus tag: RC1_2957
Regulog: HrcA - Rhodospirillales
